MNXR148640: 2'-Deoxyribonucleoside diphosphate:oxidized-thioredoxin 2'-oxidoreductase

Reaction: trdox (MNXM729079) + 2'-Deoxyribonucleoside diphosphate (MNXM732587) + H2O (WATER) = Ribonucleoside diphosphate (MNXM735705) + Thioredoxin (MNXM741334)
Not balanced or not checked.
Compounds:
- trdox (MNXM729079; seedM:cpd11420), C10H13N4O4S2*4, charge 1, SMILES [*][NH2+][C@H]1CSSC[C@@H](C([*])=O)NC(=O)[C@H]([*])NC(=O)[C@H]([*])NC1=O
- 2'-Deoxyribonucleoside diphosphate (MNXM732587; seedM:cpd02602), C5H9O9P2*, charge -2, SMILES [*][C@H]1C[C@H](O)[C@@H](COP(=O)([O-])OP(=O)([O-])O)O1
- H2O (WATER; mnx:WATER), H2O, charge 0, SMILES [H]O[H]
- Ribonucleoside diphosphate (MNXM735705; seedM:cpd12378), C5H9O10P2*, charge -2, SMILES [*][C@@H]1O[C@H](COP(=O)([O-])OP(=O)([O-])O)[C@@H](O)[C@H]1O
- Thioredoxin (MNXM741334; keggC:C00342), C10H14N4O4S2*4, charge 0, SMILES [*]N[C@@H](CS)C(=O)N[C@@H]([*])C(=O)N[C@@H]([*])C(=O)N[C@@H](CS)C([*])=O
EC numbers: 1.17.4.1 (ribonucleoside-diphosphate reductase)

The same reaction in each source database:
- ModelSEED rxn06641 (2'-Deoxyribonucleoside diphosphate:oxidized-thioredoxin 2'-oxidoreductase; 2'-Deoxyribonucleoside diphosphate:oxidized-thioredoxin; 2'-oxidoreductase; R04294): H2O + 2'-Deoxyribonucleoside diphosphate + trdox = trdrd + Ribonucleoside diphosphate
